Compound: N(delta),N'(omega)-Dihydroxy-N(omega)-methyl-L-arginine
KEGG compound C22420

[Reactions]
N(delta)-Hydroxy-N(omega)-methyl-L-arginine + NADH + H+ + Oxygen <=> N(delta),N'(omega)-Dihydroxy-N(omega)-methyl-L-arginine + NAD+ + H2O (R12923, EC 1.14.13.250)
N(delta),N'(omega)-Dihydroxy-N(omega)-methyl-L-arginine + Oxygen <=> N(delta)-Hydroxy-N(omega)-methyl-N(omega)-nitroso-L-citrulline + H2O (R12924, EC 1.14.13.250)
